Organism: Homo sapiens
Source: miRTarBase
Content: experimentally tested microRNA to target interactions; genes are those of the organism named

Repressed targets with strong evidence (11):
- IL13 (interleukin 13): Luciferase reporter assay, Reporter assay;Other (site cuguguacagaauucugcuaccuca); PMID 21616524
- COL3A1 (collagen type III alpha 1 chain): ELISA, Immunohistochemistry, qRT-PCR, Western blot; PMID 25193015
- AGO1 (argonaute RISC component 1): Immunohistochemistry, Immunoprecipitaion, Luciferase reporter assay, Northern blot, qRT-PCR, Western blot (site ttgaaggcagaacgctgttacctca); Immunohistochemistry, Immunoprecipitaion, Luciferase reporter assay, Northern blot, qRT-PCR, Western blot; PMID 23426184
- HMGA2 (high mobility group AT-hook 2): Luciferase reporter assay (site CCAACGUUCGAUUUCUACCUCA, GACCUGAAUACCACUUACCUCA); qRT-PCR, ChIP, Luciferase reporter assay; Western blot; Luciferase reporter assay; PMID 17600087, 20395557, 17957144, 23318420
- DICER1 (dicer 1, ribonuclease III): Luciferase reporter assay, Western blot, Northern blot (site UGCACUGUAACUAUAAUACCUCU, UGCACUGUAACUAUAACUCGAGA); PMID 18700235
- OPRM1 (opioid receptor mu 1): Luciferase reporter assay, Western blotting, Immunohistochemistry (IHC), qRT-PCR (site GGUGCUCCUGGCUACCUC); PMID 34124049
- CRYGEP (crystallin gamma E, pseudogene): ELISA, Immunohistochemistry, qRT-PCR, Western blot; PMID 25193015
- BACH1 (BTB domain and CNC homolog 1): Luciferase reporter assay, qRT-PCR (site AUGGAUUUCCUACCUCACUGGAC); PMID 35365456
- SLC11A2 (solute carrier family 11 member 2): qRT-PCR, Luciferase reporter assay, Western blot (site ATTAAACCGGGGAGGTAGAGGTTACAGTGAACTGAGAT); PMID 20410187
- CD274 (CD274 molecule): Luciferase reporter assay, Western blotting, qRT-PCR, Flow cytometry, ELISA; PMID 32746878
- TNFRSF10B (TNF receptor superfamily member 10b): qRT-PCR, Western blot; PMID 24120475

Tested and not found to be a functional target (2):
- APP (amyloid beta precursor protein): Luciferase reporter assay; PMID 19110058
- MPL (MPL proto-oncogene, thrombopoietin receptor): Luciferase reporter assay; PMID 20445018

Weak evidence from CLASH, PMID 23622248 (18):
CACNG8, CIZ1, CTDP1, DHX57, DSC3, H2AX, LRRC42, MRPL51, NCOA1, PAXBP1, PRR13, RPL31, RPS6, SENP5, SLC35A4, TPD52L2, UTP6, ZNF746

Weak evidence from ELISA, Immunoblot, Microarray, qRT-PCR, PMID 21266476 (1):
- PDGFA (platelet derived growth factor subunit A)

Weak evidence from HITS-CLIP, PMID 19536157 (2):
NAP1L1, PAFAH2

Weak evidence from HITS-CLIP, PMID 23313552 (16):
POLR3D, DNAJC28, AMD1, ATXN2, ZNF443, ADH5, FPR1, CHTOP, CTPS1, KIAA1328, NHLRC2, EDEM3, PRSS22, ZNF417, IPO9, ZNF799

Weak evidence from HITS-CLIP, PMID 23706177 (23):
- COX6B1 (cytochrome c oxidase subunit 6B1)
- CPA4 (carboxypeptidase A4)
- MTX3 (metaxin 3)
- CDKAL1 (CDKAL1 threonylcarbamoyladenosine tRNA methylthiotransferase)
- RAB19 (RAB19, member RAS oncogene family)
- PRIM2 (DNA primase subunit 2)
- ZNF738 (zinc finger protein 738)
- ZFAND4 (zinc finger AN1-type containing 4)
- ITGA3 (integrin subunit alpha 3)
- BRI3BP (BRI3 binding protein)
- SAR1A (secretion associated Ras related GTPase 1A)
- RFC2 (replication factor C subunit 2)
- STAT2 (signal transducer and activator of transcription 2)
- PHACTR4 (phosphatase and actin regulator 4)
- DNAH9 (dynein axonemal heavy chain 9)
- ARL8B (ARF like GTPase 8B)
- SLC19A3 (solute carrier family 19 member 3)
- ZNF584 (zinc finger protein 584)
- EIF4A3 (eukaryotic translation initiation factor 4A3)
- INTS7 (integrator complex subunit 7)
- SLC38A7 (solute carrier family 38 member 7)
- ZNF578 (zinc finger protein 578)
- DTX3L (deltex E3 ubiquitin ligase 3L)

Weak evidence from HITS-CLIP, PMID 23824327 (3):
- RWDD1 (RWD domain containing 1)
- FMO4 (flavin containing dimethylaniline monoxygenase 4)
- ZNF556 (zinc finger protein 556)

Weak evidence from PAR-CLIP, PMID 20371350 (14):
TGOLN2, CALU, THYN1, SURF4, GNG5, EMILIN2, GOLGA4, C1orf21, E2F6, PARP16, PEG10, TRIM71, ZBTB37, ABHD17C

Weak evidence from PAR-CLIP, PMID 21572407 (45):
MCF2L2, PRORP, EPHA4, SUOX, MXD1, RAD18, ZNF611, PMPCA, CDV3, NAA30, TXLNA, MAPK6, CDKN1A, ECHDC1, PEX11B, DUSP1, RBM12B, COLEC12, ACTA1, BEND4, TXLNG, TGFBR3, LRIG3, ASPNAT, SLC16A9,
FBXL20, RRM2, HASPIN, PDZD8, DNAL1, FAM222B, CBX5, UBXN2B, PM20D2, CCNT2, SALL3, MSI2, ZNF264, ARIH1, C19orf47, PGRMC1, ADIPOR2, ZNF460, PLEKHA3, USP38

Weak evidence from PAR-CLIP, PMID 22012620 (5):
- LEFTY1 (left-right determination factor 1)
- OPRL1 (opioid related nociceptin receptor 1)
- RRAD (RRAD, Ras related glycolysis inhibitor and calcium channel regulator)
- SOD2 (superoxide dismutase 2)
- WASL (WASP like actin nucleation promoting factor)

Weak evidence from PAR-CLIP, PMID 22100165 (6):
- ANKRD46 (ankyrin repeat domain 46)
- ATP6V1G1 (ATPase H+ transporting V1 subunit G1)
- COXFA4P1 (COXFA4 pseudogene 1)
- FMNL3 (formin like 3)
- KIF27 (kinesin family member 27)
- ZNF774 (zinc finger protein 774)

Weak evidence from PAR-CLIP, PMID 22291592 (4):
PLEKHO1, SLC12A7, SNX17, TBC1D19

Weak evidence from PAR-CLIP, PMID 23446348 (23):
AK4 ARID3B C1orf210 CD59 COIL DIABLO DNA2 DVL3 FBXW2 FIGN FZD9 IKZF3 NCKIPSD NUP155 PPP2R2A RDX SMC1A STK4 TRMO TSLIG1 YOD1 ZCCHC3 ZNF566

Weak evidence from PAR-CLIP, PMID 23592263 (81):
- ACOT9 (acyl-CoA thioesterase 9)
- AHCYL2 (adenosylhomocysteinase like 2)
- AHR (aryl hydrocarbon receptor)
- AP1S1 (adaptor related protein complex 1 subunit sigma 1)
- AREL1 (apoptosis resistant E3 ubiquitin protein ligase 1)
- ATG12 (autophagy related 12)
- ATG9A (autophagy related 9A)
- ATP6V1F (ATPase H+ transporting V1 subunit F)
- ATXN7L3 (ataxin 7 like 3)
- ATXN7L3B (ataxin 7 like 3B)
- BZW1 (basic leucine zipper and W2 domains 1)
- C19orf53 (chromosome 19 open reading frame 53)
- C1RL (complement C1r subcomponent like)
- CCND1 (cyclin D1)
- COL8A1 (collagen type VIII alpha 1 chain)
- CRY2 (cryptochrome circadian regulator 2)
- DISC1 (DISC1 scaffold protein)
- EDN1 (endothelin 1)
- EFHD2 (EF-hand domain family member D2)
- EIF4G2 (eukaryotic translation initiation factor 4 gamma 2)
- FAM43A (family with sequence similarity 43 member A)
- FNDC3A (fibronectin type III domain containing 3A)
- FXN (frataxin)
- GABPB1 (GA binding protein transcription factor subunit beta 1)
- GLO1 (glyoxalase I)
- GRPEL2 (GrpE like 2, mitochondrial)
- H2BC12 (H2B clustered histone 12)
- HERPUD1 (homocysteine inducible ER protein with ubiquitin like domain 1)
- HMGA1 (high mobility group AT-hook 1)
- ICOSLG (inducible T cell costimulator ligand)
- IFNLR1 (interferon lambda receptor 1)
- KCTD21 (potassium channel tetramerization domain containing 21)
- KIAA0930 (KIAA0930)
- KLHDC8B (kelch domain containing 8B)
- KREMEN1 (kringle containing transmembrane protein 1)
- LIMD2 (LIM domain containing 2)
- LRRC20 (leucine rich repeat containing 20)
- LYN (LYN proto-oncogene, Src family tyrosine kinase)
- MAP2K7 (mitogen-activated protein kinase kinase 7)
- MDM4 (MDM4 regulator of p53)
- MEIS3P1 (Meis homeobox 3 pseudogene 1)
- MLLT10 (MLLT10 histone lysine methyltransferase DOT1L cofactor)
- MRPL12 (mitochondrial ribosomal protein L12)
- MTUS1 (microtubule associated scaffold protein 1)
- NOA1 (nitric oxide associated 1)
- NOM1 (nucleolar protein with MIF4G domain 1)
- NR6A1 (nuclear receptor subfamily 6 group A member 1)
- NUCB2 (nucleobindin 2)
- OPA3 (outer mitochondrial membrane lipid metabolism regulator OPA3)
- OTULINL (OTU deubiquitinase with linear linkage specificity like)
- PDP2 (pyruvate dehydrogenase phosphatase catalytic subunit 2)
- PGM2L1 (phosphoglucomutase 2 like 1)
- PLAGL2 (PLAG1 like zinc finger 2)
- PLXND1 (plexin D1)
- PMAIP1 (phorbol-12-myristate-13-acetate-induced protein 1)
- POFUT3 (protein O-fucosyltransferase 3)
- PPP1R15B (protein phosphatase 1 regulatory subunit 15B)
- QDPR (quinoid dihydropteridine reductase)
- RAB40C (RAB40C, member RAS oncogene family)
- RABL2A (RAB, member of RAS oncogene family like 2A)
- RABL2B (RAB, member of RAS oncogene family like 2B)
- RHD (Rh blood group D antigen)
- RIMOC1 (RAB7A interacting MON1-CCZ1 complex subunit 1)
- RNF144B (ring finger protein 144B)
- RRM1 (ribonucleotide reductase catalytic subunit M1)
- SACK1G (scaffolding CK1 anchoring protein G)
- SOCS1 (suppressor of cytokine signaling 1)
- SYNJ2BP (synaptojanin 2 binding protein)
- THEM6 (thioesterase superfamily member 6)
- TMED5 (transmembrane p24 trafficking protein 5)
- TNFSF9 (TNF superfamily member 9)
- TSC22D2 (TSC22 domain family member 2)
- TUBB2A (tubulin beta 2A class IIa)
- VCL (vinculin)
- YAE1 (YAE1 maturation factor of ABCE1)
- YWHAZ (tyrosine 3-monooxygenase/tryptophan 5-monooxygenase activation protein zeta)
- ZBTB5 (zinc finger and BTB domain containing 5)
- ZC3HAV1L (ZC3HAV1 like)
- ZNF28 (zinc finger protein 28)
- ZNF587 (zinc finger protein 587)
- ZNF8 (zinc finger protein 8)

Weak evidence from PAR-CLIP, PMID 24398324 (23):
- ACER2 (alkaline ceramidase 2)
- CELF1 (CUGBP Elav-like family member 1)
- CEP135 (centrosomal protein 135)
- CLDN12 (claudin 12)
- GGA3 (golgi associated, gamma adaptin ear containing, ARF binding protein 3)
- H2BC5 (H2B clustered histone 5)
- KMT2D (lysine methyltransferase 2D)
- MBD2 (methyl-CpG binding domain protein 2)
- MFSD8 (major facilitator superfamily domain containing 8)
- NCOA3 (nuclear receptor coactivator 3)
- NSD1 (nuclear receptor binding SET domain protein 1)
- PDE12 (phosphodiesterase 12)
- PLCG2 (phospholipase C gamma 2)
- RAB11FIP4 (RAB11 family interacting protein 4)
- RBFOX2 (RNA binding fox-1 homolog 2)
- RNF44 (ring finger protein 44)
- RNFT1 (ring finger protein, transmembrane 1)
- SDR42E1 (short chain dehydrogenase/reductase family 42E, member 1)
- SEMA4C (semaphorin 4C)
- SLC5A6 (solute carrier family 5 member 6)
- SMCR8 (SMCR8-C9orf72 complex subunit)
- STRN (striatin)
- SUMO1 (small ubiquitin like modifier 1)

Weak evidence from PAR-CLIP, PMID 26701625 (27):
ZNF609, TOMM40L, ERO1A, PBX2, TUBB4A, CASTOR2, POTEM, MEF2D, MIDN, MARCKSL1, SYT1, CXCL8, PLD3, SOCS7, MYO18A, GATM, FNDC9, CRX, TRAPPC10, POLL, GPAT4, PDLIM5, KIAA1143, DYRK3, POTEG,
MARS2, RHBDF2

Weak evidence from PAR-CLIP, PMID 27292025 (9):
AQP6, IL6R, MAGEA12, MAGEA3, MAGEA6, PDGFB, PRR5-ARHGAP8, STX3, USP47

Weak evidence from Sequencing, PAR-CLIP, PMID 20371350 (12):
- IGDCC4 (immunoglobulin superfamily DCC subclass member 4)
- AKAP8 (A-kinase anchoring protein 8)
- ZNF200 (zinc finger protein 200)
- KPNA5 (karyopherin subunit alpha 5)
- SLC20A1 (solute carrier family 20 member 1)
- VCF1 (VCP nuclear cofactor family member 1)
- SLC10A7 (solute carrier family 10 member 7)
- MIEF1 (mitochondrial elongation factor 1)
- NHLRC3 (NHL repeat containing 3)
- PCGF3 (polycomb group ring finger 3)
- IGF2BP3 (insulin like growth factor 2 mRNA binding protein 3)
- SMARCAD1 (SNF2 related chromatin remodeling ATPase with DExD box 1)

Weak evidence from Sequencing, PMID 20371350 (69):
ABT1, ADCY9, ARID3A, ARRDC4, BIN3, BUB3, CALCOCO2, CARNMT1, CBR4, CEMIP2, CEP120, CPNE1, DLC1, ERC1, ESPL1, FAM135A, FBXO3, FERRY3, GLMN, GOLT1B, GPR137B, GPR63, HAND1, HOMER1, IGF1R,
IGF2BP1, ISL1, KATNAL1, KMT2A, LARP4B, LBR, LIN28B, LIN52, NAA20, NEMP1, NKAPD1, NR4A1, ONECUT2, PCNP, POLR2D, RAD9A, RALGAPB, RBM12, RFX5, RPUSD2, SLC30A6, SPATA2, SPRYD4, SREK1, SREK1IP1,
STK40, TBC1D9B, TGFBR1, THBS1, TLE4, TMED4, TMEM135, TMTC3, TNRC6A, TOMM20, TST, USP24, ZBTB24, ZBTB39, ZNF280B, ZNF354B, ZNF526, ZNF644, ZNF763

Weak evidence from TRAP, PMID 24510096 (2):
MYC, ZEB2

microRNA: hsa-let-7d-5p
